Reaction: Dihydroceramide (MNXM1108387) + CoA (MNXM727276) = Acyl-CoA (MNXM729259) + sphinganine (MNXM733692)
Not balanced or not checked.

The same reaction in each source database:
- KEGG: Acyl-CoA + Sphinganine <=> CoA + Dihydroceramide

Names: acyl-CoA:sphingosine N-acyltransferase; sphingosine N-acyltransferase; sphingoid base N-palmitoyltransferase; very-long-chain ceramide synthase; ultra-long-chain ceramide synthase
EC numbers: 2.3.1.24 (sphingosine N-acyltransferase); 2.3.1.291 (sphingoid base N-palmitoyltransferase); 2.3.1.297 (very-long-chain ceramide synthase); 2.3.1.298 (ultra-long-chain ceramide synthase)
Source identifiers: KEGG R06517
MetaNetX MNXR149606
